Acrinol and zinc oxide oil (JP19)
KEGG drug D05347

Properties:
  Component: Acrinol hydrate, Zinc oxide oil

Efficacy:
  Anti-inflammatory

Classification:
  Classification of Japanese OTC drugs > Agents for integumentary system > 54 Disinfectants (incl. special bandages)
  Drugs listed in the Japanese Pharmacopoeia > Chemicals

Cross-references:
  PubChem: 17398286
